Stepwise acquisition of TGFB and Foxp3+ Treg cell-dependent adaptive immune tolerance in evolution
TGF-β Control of Adaptive Immune Tolerance: a Break from Treg Cells. Ming Liu, et al. Bioessays. 2018 Nov;40(11):e1800063-e1800063. PMC6300063, F1

(A) Adaptive immunity was evolved in vertebrates about 500 million years ago with agnathans (jawless vertebrates) and gnathostomes (jawed vertebrates) utilizing distinct toolboxes to generate antigen-specific receptors. TGF-β sensu stricto was evolved in early Deuterostomes with definitive orthologues present in Echinoderms. Foxp3 emerged in jawed vertebrates with its acquisition of a TGF-β-regulated CNS1 element in Eutherians (placental mammals). (B) Due to the stochastic process of antigen receptor generation, autoreactive T cells (Taut) can be produced from T cell progenitors (Tp). In ancestral vertebrates, including jawless vertebrates, TGF-β signaling might represent the primordial mechanism to keep autoreactive T cells in check. In non-Eutherian jawed vertebrates, thymic Treg cells (tTreg), whose development is supported by TGF-β signaling via repression of T cell clonal deletion, emerged as a cell-extrinsic pathway working in concert with TGF-β signaling to suppress autoreactive T cells. In placental mammals, the CNS1 element was acquired in the Foxp3 gene locus, which mediated TGF-β-induced peripheral Treg cell (pTreg) differentiation to suppress allogenic T cells (Tallo) reactive to paternal antigens expressed in fetuses as well as commensal microbiota-reactive T cells (Tcom).

Candidate Homo sapiens genes, from OCR of the figure and alias matching: TGFB3, SLC6A6, TGFB1, TTC4, FOXP3, TGFB2
